The Small 4 TMS Protein (S4P) Family (TC 9.B.361)
=================================================

Transporter Classification Database family. Class 9: Incompletely Characterized Transport Systems; subclass 9.B: Putative transport proteins.

The Small 4 TMS Protein (S4P) Family

Most of the proteins of this family are of about 130 - 180 aas with 4 TMSs in a 3 + 1 TMS arrangement. However, some have only two TMSs corresponding to TMSs 1 & 2 or 3 & 4 of the 4 TMS proteins. 5 TMS homologues are also present in the family. Some members of this family have been annotated as 'hydrogenase'.